Functional roles, each with the reactions it catalyses.

Phosphocarrier protein of PTS system
  Phosphoenolpyruvate [inside] + TRHL [outside] => Pyruvate [inside] + Trehalose 6-phosphate [inside] (rxn02005)
  D-Glucose [outside] + Phosphoenolpyruvate [inside] => Pyruvate [inside] + D-glucose-6-phosphate [inside] (rxn05226)
  Phosphoenolpyruvate [inside] + N-Acetyl-D-glucosamine [outside] <=> Pyruvate [inside] + N-Acetyl-D-glucosamine 6-phosphate [inside] (rxn05485)
  Phosphoenolpyruvate [inside] + Ursin [outside] => Pyruvate [inside] + Arbutin-6P [inside] (rxn05501)
  Phosphoenolpyruvate [inside] + D-Fructose [outside] => Pyruvate [inside] + D-fructose-1-phosphate [inside] (rxn05560)
  Phosphoenolpyruvate [inside] + Dulcose [outside] <=> Pyruvate [inside] + Galactitol 1-phosphate [inside] (rxn05567)
  Phosphoenolpyruvate [inside] + GLUM [outside] <=> Pyruvate [inside] + D-Glucosamine phosphate [inside] (rxn05569)
  Phosphoenolpyruvate [inside] + Maltose [outside] => Pyruvate [inside] + maltose-6-phosphate [inside] (rxn05607)
  Phosphoenolpyruvate [inside] + D-Mannose [outside] => Pyruvate [inside] + D-mannose-6-phosphate [inside] (rxn05610)
  Phosphoenolpyruvate [inside] + D-Mannitol [outside] => Pyruvate [inside] + D-mannitol, 1-(dihydrogenphosphate) [inside] (rxn05617)
  Phosphoenolpyruvate [inside] + Salicin [outside] => Pyruvate [inside] + Salicin-6P [inside] (rxn05647)
  Phosphoenolpyruvate [inside] + Sucrose [outside] <=> Pyruvate [inside] + 6-Phosphosucrose [inside] (rxn05655)
  Phosphoenolpyruvate [inside] + Sorbitol [outside] => Pyruvate [inside] + D-glucitol 6-phosphate [inside] (rxn10184)
Phosphoenolpyruvate-protein phosphotransferase of PTS system (EC 2.7.3.9)
  Phosphoenolpyruvate [inside] + TRHL [outside] => Pyruvate [inside] + Trehalose 6-phosphate [inside] (rxn02005)
  D-Glucose [outside] + Phosphoenolpyruvate [inside] => Pyruvate [inside] + D-glucose-6-phosphate [inside] (rxn05226)
  Phosphoenolpyruvate [inside] + N-Acetyl-D-glucosamine [outside] <=> Pyruvate [inside] + N-Acetyl-D-glucosamine 6-phosphate [inside] (rxn05485)
  Phosphoenolpyruvate [inside] + Ursin [outside] => Pyruvate [inside] + Arbutin-6P [inside] (rxn05501)
  Phosphoenolpyruvate [inside] + D-Fructose [outside] => Pyruvate [inside] + D-fructose-1-phosphate [inside] (rxn05560)
  Phosphoenolpyruvate [inside] + Dulcose [outside] <=> Pyruvate [inside] + Galactitol 1-phosphate [inside] (rxn05567)
  Phosphoenolpyruvate [inside] + GLUM [outside] <=> Pyruvate [inside] + D-Glucosamine phosphate [inside] (rxn05569)
  Phosphoenolpyruvate [inside] + Maltose [outside] => Pyruvate [inside] + maltose-6-phosphate [inside] (rxn05607)
  Phosphoenolpyruvate [inside] + D-Mannose [outside] => Pyruvate [inside] + D-mannose-6-phosphate [inside] (rxn05610)
  Phosphoenolpyruvate [inside] + D-Mannitol [outside] => Pyruvate [inside] + D-mannitol, 1-(dihydrogenphosphate) [inside] (rxn05617)
  Phosphoenolpyruvate [inside] + Salicin [outside] => Pyruvate [inside] + Salicin-6P [inside] (rxn05647)
  Phosphoenolpyruvate [inside] + Sucrose [outside] <=> Pyruvate [inside] + 6-Phosphosucrose [inside] (rxn05655)
  Phosphoenolpyruvate [inside] + Sorbitol [outside] => Pyruvate [inside] + D-glucitol 6-phosphate [inside] (rxn10184)

The SEED subsystem above is Fructose and Mannose Inducible PTS.
Class: Membrane Transport > Sugar Phosphotransferase Systems, PTS